microRNA: mmu-miR-3075-5p
Species: Mus musculus
Database: miRTarBase
Content: experimentally tested microRNA to target interactions; genes are those of the organism named

Weak evidence from HITS-CLIP, PMID 21258322 (6):
Gaa Rrp1b 9330159F19Rik Polr3gl Parp11 Inpp5e

Weak evidence from HITS-CLIP, PMID 25083871 (3):
Zmiz1, Fadd, Mxra7
